MEK1:ERK-1 (MEK1:ERK-1 [cytosol])
Signalling relations curated in SPIKE. Organism: Homo sapiens.
Generated from Reactome MEK1_ERK_1__cytosol_1. Matched to Reactome phospho-ERK-1:MEK1 [cytosol]

- Complex with members: MAP2K1, MAPK3